Relations of Homo sapiens PIGX in Recon X, through Pathway Commons
The pairs below are inferred automatically from reactions and complexes. Any citations are for those, not for the pair itself.

PIGX catalyses a step that precedes the step catalysed by PIGN [PMID 10069808, 10574991, 11159918, 11226175, 15635094]; PIGV [PMID 11226175, 15623507, 15635094].
PIGX controls consumption of dolichyl D-mannosyl phosphate [PMID 11226175, 15635094].
PIGX controls production of dolichyl phosphate(2-) [PMID 11226175, 15635094].
PIGX is in a complex with PIGM [PMID 14681455, 29484956, 32156170].